Interleukin-12 complex
Organism: Homo sapiens
Complex Portal accession: CPX-381
Also called: p35p40 complex; CLMF; IL12 complex; IL-12 complex; Cytotoxic lymphocyte maturation factor; p35-p40 complex; Natural killer cell stimulatory factor; NKSF
Assembly: Heterodimer

Cytokine complex that activates and stimulates proliferation of a wide range of lymphocytes, in particular natural killer cells and T helper 1 (Th1) cells, upon binding to its receptor subunits IL12RB1 (P42701) and IL12RB2 (Q99665). Formation of the ligand-receptor complex (CPX-382) initiates the JAK-STAT signaling pathway which ultimately activates transcription of interferon (IFN)-gamma which, in turn, stimulates production of IL12 leading to a positive regulation loop. Produced by antigen-presenting cells in response to Interleukin-18 and/or the related Interleukin-23 (CPX-3290). Anti-inflammatory agent that counteracts Interleukin-23 and inhibits Interleukin-17 secretion by activated T cells. Mutations in IL12B can lead to mycobacterial diseases of varying severity, primarily bacillus Calmette-Guerin and Salmonella infections.

Properties: IL12A (p35) binds a hydrophobic, negatively charged, deep pocket of IL12B (p40) via several disulfide bonds.

Gene Ontology: extracellular space (GO:0005615); cytokine activity (GO:0005125); positive regulation of NK T cell proliferation (GO:0051142); immune response (GO:0006955); interleukin-12 complex (GO:0043514); interleukin-12 receptor binding (GO:0005143); positive regulation of interferon-gamma production (GO:0032729); positive regulation of T cell proliferation (GO:0042102); positive regulation of natural killer cell proliferation (GO:0032819); positive regulation of JAK-STAT cascade (GO:0046427); positive regulation of interferon-gamma production (GO:0032729)

Components:
IL12A processed chain (Interleukin-12 subunit alpha, UniProt P29459-PRO_0000015604), 1 copy
IL12B processed chain (Interleukin-12 subunit beta, UniProt P29460-PRO_0000010930), 1 copy

Disease: Rheumatoid arthritis [EFO:0000685]: a rheumatologic autoimmune disease characterized especially by pain, stiffness, inflammation, swelling, and sometimes destruction of joints. Usually chronic, primarily of the joints, marked by inflammatory changes in the synovial membranes and articular structures, widespread fibrinoid degeneration of the collagen fibers in mesenchymal tissues, and by atrophy and rarefaction of bony structures.; Mendelian susceptibility to mycobacterial diseases due to complete IL12B deficiency (MSMD) [MONDO:0013954]: autosomal recessive disorder due to complete interleukin-12 subunit beta (IL12B) deficiency is a genetic variant of MSMD characterized by mild bacillus Calmette-Guerin (BCG) infections and recurrent Salmonella infections. Presents in early childhood. BCG is the most common infection encountered, usually after receiving the vaccination. Non-typhoidal Salmonella infections are also seen in half of all cases. Other infections have been reported, including chronic mucocutaneous candidiasis (CMC), nocardiosis, and klebsiellosis. Incomplete clinical penetrance observed in this immunodeficiency.; Psoriasis [EFO:0000676]: a common genetically determined, chronic, inflammatory skin disease characterized by rounded erythematous, dry, scaling patches. The lesions have a predilection for nails, scalp, genitalia, extensor surfaces, and the lumbosacral region. Accelerated epidermopoiesis is considered to be the fundamental pathologic feature in psoriasis.; Crohn's disease [EFO:0000384]: a chronic transmural inflammation that may involve any part of the digestive tract from mouth to anus, mostly found in the ileum, the cecum, and the colon. In Crohn disease, the inflammation, extending through the intestinal wall from the mucosa to the serosa, is characteristically asymmetric and segmental. Epithelioid granulomas may be seen in some patients.; Malaria [EFO:0001068]: a protozoan infection caused by the genus Plasmodium. There are four species of Plasmodium that can infect humans: Plasmodium falciparum, vivax, ovale, and malariae. It is transmitted to humans by infected mosquitoes. Signs and symptoms include paroxysmal high fever, sweating, chills, and anemia.; Cancer [MONDO:0004992]: associated with a variaty of cancers, often related to the ethnic background of the patient.
Reactome: R-HSA-447102
PDB structures: 1F45
ChEMBL targets: CHEMBL2364153
Evidence: physical interaction evidence used in manual assertion (ECO:0000353); intact:EBI-1029655
References: PMID 25516297, PMID 19088061, PMID 11114383, PMID 10899108, PMID 7638186, PMID 7722452, PMID 1674604